0-importe aa arg in Piscirickettsia salmonis
Subsystem of Fuentealb2016 - Genome-scale metabolic reconstruction (iPF215) of Piscirickettsia salmonis LF-89 (BioModels MODEL1610250000), a genome-scale metabolic model of Piscirickettsia salmonis. It holds 1 reaction.

reaction | equation | compartment | EC | gene rule | PMID
L-Arginine-ABC transport | L-Arginine + H2O (cpd00001_c0_c) + ATP => H+ (cpd00067_c0_c) + ADP (cpd00008_c0_c) + Phosphate (cpd00009_c0_c) + L-Arginine (cpd00051_c0_c) | cytoplasm | 3.6.3.21, 3.A.1.3.- | - | -